Reaction: coenzyme A(4-) (CHEBI:57287) + succinate(2-) (CHEBI:30031) + ATP(4-) (CHEBI:30616) => ADP(3-) (CHEBI:456216) + hydrogenphosphate (CHEBI:43474) + succinyl-CoA(5-) (CHEBI:57292)

Catalytic residues:
- Glu209 (Glu208 in PDB 1cqj chain A, CATH 3.40.50.261): electrostatic stabiliser, modifies pKa
- His247 (His246 in PDB 1cqj chain A, CATH 3.40.50.261): covalent catalysis, electrostatic stabiliser
- Tyr109 (Tyr109 in PDB 1cqj chain B, CATH 3.30.470.20): electrostatic stabiliser, steric role
- Glu197 (Glu197 in PDB 1cqj chain B, CATH 3.30.470.20): electrostatic stabiliser, modifies pKa

Mechanism proposal 1 (rating 3 of 3): The epsilon N atom of His 246 acts as a nucleophile towards the phosphoryl moiety of the nucleotide substrate (either ATP or GTP). The phosphorylated residue now acts as a phosphate donor to the succinate substrate, forming a non-covalently bound succinyl phosphate. The activated carbonyl, with a phospho-ester leaving group is activated towards nucleophilic attack by CoA, forming the succinyl-CoA product and phosphate.
Step 1. 
References: (PMID:10625475); (PMID:17642514); (PMID:11781092)

The enzyme is succinate---CoA ligase (ADP-forming) (EC 6.2.1.5), M-CSA entry 476. Reference protein: sucD (P0AGE9) of Escherichia coli (strain K12); sucC (P0A836) of Escherichia coli (strain K12).
Succinyl-CoA synthetase (SCS) catalyses the reversible interchange of ADP, succinyl-CoA and inorganic phosphate with ATP succinate and CoA via a phosphorylated histidine intermediate. The enzyme has two subunit types with the catalysis occurring in an alpha/beta dimer. The alpha subunit is thought to bind CoA, and holds the phosphorylated His residue. It has been proposed that the beta sub unit confers nucleotide specificity.
